Relations of Homo sapiens CYP4F59P in Comparative Toxicogenomics Database, through Pathway Commons

CYP4F59P is affected by propofol [PMID 35238236].